A drug

## Properties
  Component: Concentrated glycerin, Fructose

## Efficacy
  Antihypertensive (intracranial, intraocular)

Name of this drug: Concentrated glycerin and fructose
KEGG drug D04285
Also called: Glyceol (TN)

## Classification
  Therapeutic category of drugs in Japan > 1  Agents affecting nervous system and sensory organs > 13  Agents affecting sensory organs > 131  Ophthalmic agents > 1319  Others
  Therapeutic category of drugs in Japan > 2  Agents affecting individual organs > 21  Cardiovascular agents > 219  Miscellaneous > 2190  Miscellaneous
  Therapeutic category of drugs in Japan > 3  Agents affecting metabolism > 39  Other agents affecting metabolism > 399  Miscellaneous > 3999  Others

## Comment
  Therapeutic category: 1319 2190 3999
  Product: D04285<JP>

## Cross-references
  PubChem: 17398044
